3-Dimethylallyl-4-hydroxyphenylpyruvate <=> 3-Dimethylallyl-4-hydroxybenzaldehyde
KEGG reaction R06762

[Equation]
3-Dimethylallyl-4-hydroxyphenylpyruvate <=> 3-Dimethylallyl-4-hydroxybenzaldehyde

[Compounds]
3-Dimethylallyl-4-hydroxyphenylpyruvate (C12456, C14H16O4)
3-Dimethylallyl-4-hydroxybenzaldehyde (C12459, C12H14O2)

[Substrate-product pairs]
3-Dimethylallyl-4-hydroxyphenylpyruvate / 3-Dimethylallyl-4-hydroxybenzaldehyde (RC01678)

[Pathways]
Novobiocin biosynthesis (map00401)

[Comment]
unclear reaction
